 (BioModels MODEL2408040001): Propanoate Metabolism
Organism: an unnamed organism
6 reactions and 12 genes.

1. methylmalonyl-CoA mutase, EC 5.4.99.2
   Succinyl-CoA <-> (R)-Methylmalonyl-CoA  (cytoplasm)
   Genes: SCO6832 or SCO4869

2. methylmalonyl-CoA epimerase, EC 5.1.99.1
   (R)-Methylmalonyl-CoA <-> (S)-Methylmalonyl-CoA  (cytoplasm)
   Genes: SCO5398

3. methylmalonate-semialdehyde dehydrogenase (malonic semialdehyde), EC 1.2.1.27
   CoA + NAD+ + Malonate semialdehyde -> NADH + Acetyl-CoA + CO2  (cytoplasm)
   Genes: SCO2726

4. methylmalonate-semialdehyde dehydrogenase (methymalonate semialdehyde), EC 1.2.1.27
   CoA + NAD+ + (S)-Methylmalonate semialdehyde -> NADH + CO2 + Propanoyl-CoA  (cytoplasm)
   Genes: SCO2726

5. propionyl-CoA carboxylase, EC 6.4.1.3
   ATP + Propanoyl-CoA + Bicarbonate -> H+ + ADP + Phosphate + (S)-Methylmalonyl-CoA  (cytoplasm)
   Genes: (SCO2776 and SCO2777) or (SCO4380 and SCO4381) or ((SCO4921 or SCO6271) and (SCO4925 and SCO4926))

6. methylmalonate-semialdehyde dehydrogenase (methymalonate semialdehyde, non-decarboxylating), EC 1.2.1.18
   CoA + NAD+ + (S)-Methylmalonate semialdehyde -> H+ + NADH + (R)-Methylmalonyl-CoA  (cytoplasm)
   Genes: SCO2726

Genes: SCO5398, SCO6832, SCO4869, SCO2726, SCO2776, SCO2777, SCO4380, SCO4381, SCO4921, SCO6271, SCO4925, SCO4926